Cx43-Tom20-Hsp90ab complex
Rattus norvegicus, CORUM

Cx43 is transported to the inner mitochondrial membrane through translocation via the TOM complex.A normal mitochondrial Cx43 content is important for the diazoxide-related pathway of preconditioning.Its genetic depletion abolishes the protection of ischemia- and diazoxide-induced preconditioning.

Synonyms: Gja1-Tomm20-Hsp90ab complex
Functions: mitochondrial transport; mitochondrial inner membrane; heat shock protein binding; Hsp90 protein binding
Purification: coimmunoprecipitation
Reference: PMID 16741159

Subunits (3):
- Gja1 (gap junction protein, alpha 1): Gap junction alpha-1 protein
- Hsp90ab1 (heat shock protein 90 alpha family class B member 1): Heat shock protein HSP 90-beta
- Tomm20 (translocase of outer mitochondrial membrane 20): Mitochondrial import receptor subunit TOM20 homolog
